MNXR181724: aldehyde dehydrogenase [NAD(P)+]

Reaction: NADH + (4Z,7Z,10Z,13Z,16Z,19Z)-docosahexaenoate = docosanal + NAD(+) + H2O
Not balanced or not checked.
EC numbers: 1.2.1.5 (aldehyde dehydrogenase [NAD(P)(+)])

The same reaction in each source database:
- ModelSEED rxn36407 (aldehyde dehydrogenase [NAD(P)+]; ALDEHYDE-DEHYDROGENASE-NADORNOP+-RXN.c.metaexp.CPD-10244_CPD-7879_NAD_NADH; ALDH; aldehyde:NAD(P)+ oxidoreductase): H2O + NAD + docosanal = NADH + 14 H+ + Docosahexaenoic acid
